EC 1.13.11.19: cysteamine dioxygenase (BRENDA)
Reaction: 2-aminoethanethiol + O2 = Hypotaurine
Class: Oxidoreductases > Acting on single donors with incorporation of molecular oxygen (oxygenases) > With incorporation of two atoms of oxygen
Synonyms: 2-aminoethanethiol dioxygenase, ADO, CDO, cysteamine oxygenase, Gm237, oxygenase, cysteamine, oxygenase, cysteamine di-, persulfurase
KEGG pathways: Taurine and hypotaurine metabolism
MetaCyc pathways: 3,3'-disulfanediyldipropannoate degradation; 3,3'-thiodipropanoate degradation; taurine biosynthesis II

Protein:
- Equus caballus, Sus scrofa, Bos taurus, Canis lupus familiaris, Gallus gallus, Mus musculus, octopus, Oryctolagus cuniculus, Rattus norvegicus, Scombridae, Sepiidae, Danio rerio, Danio rerio ATCC CRL-2643, Cyprinus carpio, synthetic construct [Nozaki 1974, Richerson 1987, Duffel 1987, Cavallini 1971, Cavallini 1975, Rotilio 1970, Cavallini 1970, Cavallini 1969, Cavallini 1968, Wood 1967, Cavallini 1966, Kataoka 1988, Liu 2017, Gonzales-Plasus 2020, Mueller 2020]
- (C57/B6), wild type and Vanin 1-/- and +/+ mice; Mus musculus [Coloso Relicardo  2006]
- Sprague-Dawley, rats switched from a high protein diet to a low protein diet or to a low protein diet supplemented with cysteamine do not demonstrate a change in tissue cysteamine dioxygenase activity over the course of 10 h.; Rattus norvegicus [Coloso Relicardo  2006]
- Ado (Q6PDY2); Mus musculus [Dominy 2007, Stipanuk 2011, Fernandez 2021a, Wang 2020, Fernandez 2021b]
- ADO (Q96SZ5); Homo sapiens [Stipanuk 2011, Wang 2018, Wang 2020, Puerta 2019]

Natural substrates and products:
- 2-aminoethanethiol + O2 -> hypotaurine; Danio rerio, Danio rerio ATCC CRL-2643 [Liu 2017]
- cysteamine + O2 -> hypotaurine; Mus musculus [Dominy 2007]
- cysteamine + O2 -> hypotaurine (one of the main routes for taurine biosynthesis); Gallus gallus, Mus musculus, Rattus norvegicus, Sus scrofa, Bos taurus, Oryctolagus cuniculus, Canis lupus familiaris, Equus caballus, Scombridae, octopus, Sepiidae [Kataoka 1988]
- cysteamine + O2 => hypotaurine; Mus musculus, Homo sapiens [Stipanuk 2011]

Substrates and products:
- no activity with cysteine; Mus musculus [Dominy 2007]
- overview: specificity; Equus caballus [Cavallini 1975]
- specific for cysteamine; Sus scrofa, Equus caballus [Duffel 1987, Cavallini 1971, Cavallini 1966]
- specific for cysteamine; product: trace amounts of taurine and thiotaurine are also produced as a side reaction by further non-enzymatic reaction of hypotaurine; Gallus gallus, Mus musculus, Rattus norvegicus, Sus scrofa, Bos taurus, Oryctolagus cuniculus, Canis lupus familiaris, Equus caballus, Scombridae, octopus, Sepiidae [Kataoka 1988]
- synthetic analogs of cysteamine oxidized: piperazinylcysteamine, N,N-dimethylcysteamine, trimethyl(2-mercaptoethyl)ammonium chloride, 2-mercaptoethanol, cysteine methyl ester; Sus scrofa [Richerson 1987]
- 2-aminoethanethiol + O2 -> hypotaurine; Mus musculus [Fernandez 2021a]
- 3-mercaptopropionic acid + O2 -> 3-sulfinopropionic acid; Equus caballus, Mus musculus [Cavallini 1975, Fernandez 2021a]
- cysteamine + O2 -> hypotaurine; Equus caballus, Sus scrofa, Gallus gallus, Mus musculus, Rattus norvegicus, Bos taurus, Oryctolagus cuniculus, Canis lupus familiaris, Scombridae, octopus, Sepiidae [Nozaki 1974, Richerson 1987, Cavallini 1971, Cavallini 1975, Rotilio 1970, Cavallini 1970, Cavallini 1969, Cavallini 1968, Wood 1967, Cavallini 1966, Kataoka 1988]
- cysteamine + O2 => hypotaurine; Sus scrofa, Equus caballus [Duffel 1987]
- homocysteamine + O2 -> 2-aminopropansulfinic acid; Equus caballus [Cavallini 1975]
- mercaptoethanol + O2 -> 2-hydroxyethanesulfinic acid; Equus caballus [Cavallini 1975]
- N-acetylcysteamine + O2 -> N-acetylhypotaurine; Equus caballus [Cavallini 1975]
- pantetheine + O2 -> pantothenate + cysteamine (oxidized at less than 3% of the cysteamine-dependent rate); Sus scrofa [Richerson 1987]

Metals and ions:
- Cu (1 atom of Cu per molecule of enzyme); Equus caballus [Cavallini 1968]
- Fe (1 atom of iron per molecule of enzyme); Equus caballus [Cavallini 1968]
- Fe (1 atom of nonheme iron per molecule of enzyme); Equus caballus [Cavallini 1966]
- Fe (a non-heme-iron protein, contains 1 g-atom of iron per mol of enzyme (based on a MW of 83000), nearly all of the iron is in the ferric state); Equus caballus [Nozaki 1974]
- Fe (largest part of iron is an integral part of the enzyme structure); Equus caballus [Cavallini 1969]
- Fe (nonheme iron involved in catalytic action of cysteamine oxygenase, high spin Fe(III)); Equus caballus [Rotilio 1970]
- Iron (formation of an inner-sphere complex between FeIII-ADO and 2-aminoethanol. Binding occurs via a 3-His triad); Mus musculus [Fernandez 2021a]
- Zn (1 atom of zinc per molecule of enzyme); Equus caballus [Cavallini 1968]
- Zn (enzyme contains Zn); Mus musculus [Dominy 2007]
- Zn (occurence of Zn in the enzyme, integral part of enzyme structure); Equus caballus [Cavallini 1969]

Activators (+):
- 2-mercaptoethanol (stimulation at low concentration, inhibition at high concentration); Equus caballus [Wood 1967]
- hydroxylamine (cofactor-like compound); Equus caballus [Nozaki 1974, Wood 1967, Cavallini 1966]
- hydroxylamine (sulfide, elemental sulfur, elemental selenium or hydroxylamine required in catalytic amount, inhibition when added over a critical concentration (with the exception of hydroxylamine)); Equus caballus [Nozaki 1974]
- methylene blue (cofactor-like compound); Equus caballus [Wood 1967, Cavallini 1966]
- Se (cofactor-like compound); Equus caballus [Nozaki 1974, Wood 1967, Cavallini 1966]
- Se (sulfide, elemental sulfur, elemental selenium or hydroxylamine required in catalytic amount, inhibition when added over a critical concentration (with the exception of hydroxylamine)); Equus caballus [Nozaki 1974]
- Sulfide (cofactor-like compound); Equus caballus [Nozaki 1974, Wood 1967, Cavallini 1966]
- Sulfide (sulfide, elemental sulfur, elemental selenium or hydroxylamine required in catalytic amount, inhibition when added over a critical concentration (with the exception of hydroxylamine)); Equus caballus [Nozaki 1974]
- sulfur (cofactor-like compound); Equus caballus [Nozaki 1974, Wood 1967, Cavallini 1966]
- sulfur (sulfide, elemental sulfur, elemental selenium or hydroxylamine required in catalytic amount, inhibition when added over a critical concentration (with the exception of hydroxylamine)); Equus caballus [Nozaki 1974]

Inhibitors (-):
- 1,3-dithiopropane; Sus scrofa [Richerson 1987]
- 1,4-dithiobutane; Sus scrofa [Richerson 1987]
- 2-mercaptoethanol (inhibition at high concentration, activation at low concentration); Equus caballus [Wood 1967]
- 8-hydroxyquinoline (complete inhibition at 7.5 mM); Equus caballus [Cavallini 1968]
- alpha,alpha'-dipyridyl (slight inhibition); Equus caballus [Cavallini 1968]
- azide (Fe(III)ADO incubated with azide displays a rhombic, high-spin (S = 5/2) EPR signal that closely resembles that of purified ADO. Azide may bind to the Fe(III)ADO active site by replacing a ligand with comparable donor strength, likely a solvent-derived hydroxide. Azide is unable to coordinate to cysteamine-bound Fe(III)ADO); Mus musculus [Fernandez 2021b]
- cyanide (cyanide binds to either cysteamine- or Cys-bound Fe(III)ADO, binding causes the appearance of a dominant low-spin (S = 1/2) EPR signal and a small but noticeable change to the electronic absorption spectrum); Mus musculus [Fernandez 2021b]
- cystamine; Equus caballus [Wood 1967]
- cysteamine; Equus caballus [Wood 1967]
- cysteine; Equus caballus [Wood 1967]
- cysteine (weak competitive inhibitor, Cys can bind directly to the ADO iron center with formation of a low-spin (S=1/2) FeIII complex. The ratio of low-spin to high-spin ferric species can be modulated by the addition of glycerol, with the high-spin Cys-FeIII-ADO complex being the predominant form in the absence of a glassing agent); Mus musculus [Fernandez 2021a]
- diethyldithiocarbamate (70% inhibition at 10 mM); Equus caballus [Cavallini 1968]
- Iron (substrate cysteamine is capable of reducing the catalytically inactive ferric center to the enzymatically active ferrous state. Presence of cysteamine alters the binding behavior of nitric oxide to the nonheme iron center of ADO); Homo sapiens, Mus musculus [Wang 2020]
- KCN (60-70% inhibition at 10 mM); Equus caballus [Cavallini 1968]
- mercaptoethylguanidine (noncompetitive to cysteamine); Sus scrofa [Richerson 1987]
- Neocuproine (45-55% inhibition at 10 mM); Equus caballus [Cavallini 1968]
- o-phenanthroline (45-55% inhibition at 10 mM); Equus caballus [Cavallini 1968]
- pantetheine; Sus scrofa [Richerson 1987]
- S (sulfide, elemental sulfur, elemental selenium or hydroxylamine required in catalytic amount, inhibition when added over a critical concentration (with the exception of hydroxylamine)); Equus caballus [Nozaki 1974]
- Salicylaldoxime (slight inhibition); Equus caballus [Cavallini 1968]
- Se (sulfide, elemental sulfur, elemental selenium or hydroxylamine required in catalytic amount, inhibition when added over a critical concentration (with the exception of hydroxylamine)); Equus caballus [Nozaki 1974]
- Sulfide (sulfide, elemental sulfur, elemental selenium or hydroxylamine required in catalytic amount, inhibition when added over a critical concentration (with the exception of hydroxylamine)); Equus caballus [Nozaki 1974]

Ki:
- 0.007 mM for mercaptoethylguanidine; Sus scrofa [Richerson 1987]
- 0.02 mM for 1,3-dithiopropane; Sus scrofa [Richerson 1987]
- 0.02 mM for 1,4-dithiobutane; Sus scrofa [Richerson 1987]

KM:
- 0.001 mM for cysteamine; Sus scrofa [Richerson 1987, Duffel 1987]
- 0.1 mM for O2; Sus scrofa [Richerson 1987]
- 0.57-0.62 mM for cysteamine; Equus caballus [Cavallini 1975]
- 0.71 mM for N-acetylcysteamine; Equus caballus [Cavallini 1975]
- 0.83 mM for homocysteamine; Equus caballus [Cavallini 1975]
- 1.2 mM for mercaptoethanol; Equus caballus [Cavallini 1975]
- 5 mM for 3-Mercaptopropionic acid; Equus caballus [Cavallini 1975]

Specific activity:
- 0.000021 µmol/min/mg (substrate: hypertaurine, kidney, activity is lower than in mice kidney); Rattus norvegicus [Coloso Relicardo  2006]
- 0.000026 µmol/min/mg (substrate: hypertaurine, liver, activity is lower than in mice liver); Rattus norvegicus [Coloso Relicardo  2006]
- 0.000037 µmol/min/mg (substrate: hypertaurine, kidney, higher activity in mice kidney than in rat kidney); Mus musculus [Coloso Relicardo  2006]
- 0.000062 µmol/min/mg (substrate: hypertaurine, brain); Rattus norvegicus [Coloso Relicardo  2006]
- 0.000091 µmol/min/mg (substrate: hypertaurine, liver, higher activity in mice liver than in rat liver); Mus musculus [Coloso Relicardo  2006]
- 2.8 µmol/min/mg; Sus scrofa [Richerson 1987]
- 3-3.5 µmol/min/mg; Equus caballus [Cavallini 1971]
- 3.24 µmol/min/mg; Equus caballus [Cavallini 1971]

Function:
- metabolism (design of biomimetic model complexes where the 3-His coordination of the iron ion is simulated by three pyrazole donors of a trispyrazolyl borate ligand and protected cysteamine represent substrate ligands. Replacement of phenyl groups attached at the 3-positions of the pyrazole units in a previous model by mesityl residues has massive consequences, as the latter arrange to a more spacious reaction pocket. The reaction with O2 proceeds much faster and the structural characterization of an iron(II) eta2-O,O-sulfinate product became possible); synthetic construct [Mueller 2020]
- metabolism (functional roles of ADO in metabolism include removal of thiol substrates (cysteamine), thus regulating cysteine or cysteamine levels in body tissues and fluids and production of hypotaurine/taurine from cysteine metabolite cysteamine); Mus musculus, Homo sapiens [Stipanuk 2011]
- metabolism (in the presence of nitric oxide as a spin probe and oxygen surrogate, both cysteamine and the peptide substrate regulator of G protein signaling 5 coordinate the iron center with their free thiols in a monodentate binding mode. A substrate-bound B-type dinitrosyl iron center complex is observed, as well as a substrate-mediated reduction of the iron center from ferric to the ferrous oxidation state with possible disulfide formation of the substrates); Mus musculus, Homo sapiens [Wang 2020]
- metabolism (presence of a Cys-Tyr cofactor, crosslinked between Cys220 and Tyr222 through a thioether (C-S) bond. An autocatalytic oxidative carbon-fluorine bond activation and fluoride release is observed. The crosslinking results in a minimal structural change of the protein. A sequence motif C-X-Y-Y(F) is proposed for identifying Cys-Tyr crosslink); Homo sapiens [Wang 2018]
- metabolism (substrates 2-aminoethanol and 3-mercaptopropionic acid bind to ADO in the same manner, potentially in a monodentate fashion through the terminal thiolate. The high-spin ferric species exhibit a more axial zero-field splitting relative to that reported for Cys-bound FeIIICDO); Mus musculus [Fernandez 2021a]
- metabolism (the enzyme is involved in the taurine biosynthetic pathway. addition of taurine to cells grown in taurine-free medium has little effect on transcript levels of the biosynthetic pathway genes for cysteine dioxygenase (CDO), cysteine sulfinate decarboxylase (CSAD), or cysteamine dioxygenase (ADO). In contrast, supplementation with taurine causes a 30% reduction in transcript levels of the taurine transporter, TauT. Hypotaurine can be produced via of cysteamine, the end product of coenzyme A degradation, via oxidation by 2-aminoethanethiol dioxygenase (ADO). Taurine biosynthetic pathway from methionine?derived cysteine, overview); Danio rerio [Liu 2017]
- physiological function ADO catalyzes conversion of N-terminal cysteine to cysteine sulfinic acid, reaction of EC 1.13.11.20, and is related to the plant cysteine oxidases that mediate responses to hypoxia by an identical post-translational modification. In human cells ADO regulates the RGS4/5 (regulator of G-protein signalling) N-degron substrates, modulates G-protein coupled Ca2+ signals and MAPK activity, and acts on N-terminal cysteine proteins including the angiogenic cytokine IL-32. Inactivation of ADO leads to constitutive upregulation of endogenous and transfected RGS4 and RGS5 proteins irrespective of oxygen levels; Homo sapiens [Puerta 2019]

Expression:
- addition of taurine to cells grown in taurine-free medium has little effect on transcript levels of the biosynthetic pathway genes for cysteine dioxygenase (CDO), cysteine sulfinate decarboxylase (CSAD), or cysteamine dioxygenase (ADO). In contrast, supplementation with taurine causes a 30% reduction in transcript levels of the taurine transporter, TauT; Danio rerio [Liu 2017]
- down-regulated (expression is downregulated by methionine, cysteine, and 0.5% taurine); Cyprinus carpio [Gonzales-Plasus 2020]
- up-regulated (expression is upregulated by 1.5% cysteamine. Feeding diets supplemented by 1-1.5% cysteamine reduces survival rates and feed conversion ratio and causes body deformity with reduced dorsal muscle mass in common carp); Cyprinus carpio [Gonzales-Plasus 2020]

Localisation:
- cytosol; Sus scrofa, Equus caballus [Richerson 1987, Duffel 1987]

Source tissue:
- overview: distribution in animal tissues; Gallus gallus, Mus musculus, Rattus norvegicus, Sus scrofa, Bos taurus, Oryctolagus cuniculus, Canis lupus familiaris, Equus caballus, Scombridae, octopus, Sepiidae [Kataoka 1988]
- blood plasma (Cysteamine levels in plasma of rats fed the cysteamine supplemented diet are significantly higher than those in tissues of rats fed basal diet. Rats fed the cysteamine-supplemented diet have no markedly elevated levels of hypotaurine in plasma.); Rattus norvegicus [Coloso Relicardo  2006]
- brain (Cysteamine levels in brain of rats fed the cysteamine supplemented diet are significantly higher than those in tissues of rats fed basal diet. Rats fed the cysteamine-supplemented diet have markedly elevated levels of hypotaurine in brain.); Rattus norvegicus [Coloso Relicardo  2006]
- brain (high activity); Mus musculus [Dominy 2007]
- brain (hypotaurine is not in brain of either Vanin-1 (+/+) or Vanin-1 (-/-) mice that had been fed a non-purified rodent diet.); Mus musculus [Coloso Relicardo  2006]
- cell culture (grown in taurin-free or taurine-containing medium); Danio rerio [Liu 2017]
- colonic cancer cell; Homo sapiens [Puerta 2019]
- heart; Gallus gallus, Mus musculus, Rattus norvegicus, Sus scrofa, Bos taurus, Oryctolagus cuniculus, Canis lupus familiaris, Equus caballus, Scombridae, octopus, Sepiidae [Kataoka 1988]
- heart (high activity); Mus musculus [Dominy 2007]
- hepatocyte; Danio rerio [Liu 2017]
- kidney; Equus caballus, Mus musculus, Rattus norvegicus, Sus scrofa, Bos taurus, Oryctolagus cuniculus, Canis lupus familiaris, Scombridae, octopus, Sepiidae [Nozaki 1974, Cavallini 1971, Cavallini 1966, Kataoka 1988]
- kidney (higher activity than in rat kidney. Hypotaurine is measurable in kidney, but levels are significantly higher in kidneys of the knock-out mice compared to wild-type mice.); Mus musculus [Coloso Relicardo  2006]
- kidney (lower activity than in mice kidney. Cysteamine levels in kidney of rats fed the cysteamine supplemented diet are significantly higher than those in tissues of rats fed basal diet. Rats fed the cysteamine-supplemented diet have markedly elevated levels of hypotaurine in kidney.); Rattus norvegicus [Coloso Relicardo  2006]
- liver; Sus scrofa, Equus caballus, Gallus gallus, Mus musculus, Rattus norvegicus, Bos taurus, Oryctolagus cuniculus, Canis lupus familiaris, Scombridae, octopus, Sepiidae, Danio rerio [Richerson 1987, Duffel 1987, Kataoka 1988, Liu 2017]
- liver (higher activity than in rat liver. hypotaurine is not in liver of either Vanin-1 (+/+) or Vanin-1 (-/-) mice that had been fed a non-purified rodent diet.); Mus musculus [Coloso Relicardo  2006]
- liver (lower activity than in mice liver. Cysteamine levels in liver of rats fed the cysteamine supplemented diet are significantly higher than those in tissues of rats fed basal diet. Rats fed the cysteamine-supplemented diet have markedly elevated levels of hypotaurine in liver.); Rattus norvegicus [Coloso Relicardo  2006]
- lung; Gallus gallus, Mus musculus, Rattus norvegicus, Sus scrofa, Bos taurus, Oryctolagus cuniculus, Canis lupus familiaris, Equus caballus [Kataoka 1988]
- pancreas; Gallus gallus, Mus musculus, Rattus norvegicus, Sus scrofa, Bos taurus, Oryctolagus cuniculus, Canis lupus familiaris, Equus caballus, Sepiidae [Kataoka 1988]
- skeletal muscle (high activity); Mus musculus [Dominy 2007]
- spleen; Gallus gallus, Mus musculus, Rattus norvegicus, Sus scrofa, Bos taurus, Oryctolagus cuniculus, Canis lupus familiaris, Equus caballus, Scombridae [Kataoka 1988]
- stomach; Gallus gallus, Mus musculus, Rattus norvegicus, Sus scrofa, Bos taurus, Oryctolagus cuniculus, Canis lupus familiaris, Equus caballus, Scombridae, octopus, Sepiidae [Kataoka 1988]
- U2-OS cell; Homo sapiens [Puerta 2019]

Post-translational modification:
- presence of a Cys-Tyr cofactor, crosslinked between Cys220 and Tyr222 through a thioether (C-S) bond; Homo sapiens [Wang 2018]

Variants:
- Vanin 1-/- and +/+ mice; Mus musculus [Coloso Relicardo  2006]
- H95A (catalytically inactive); Mus musculus [Dominy 2007]

Subunits:
- dimer (2 * 50000 SDS-PAGE); Equus caballus [Nozaki 1974]
- dimer (2 * 52000, SDS-PAGE); Equus caballus [Cavallini 1970]
- dimer (2 * 64000, SDS-PAGE); Sus scrofa [Richerson 1987]

Molecular weight:
- 100000 Da (method not mentioned); Equus caballus [Nozaki 1974]
- 50000 Da (2 * 50000 SDS-PAGE); Equus caballus [Nozaki 1974]
- 52000 Da (2 * 52000, SDS-PAGE); Equus caballus [Cavallini 1970]
- 64000 Da (2 * 64000, SDS-PAGE); Sus scrofa [Richerson 1987]
- 83000 Da (sedimentation-diffusion equilibrium method); Equus caballus [Cavallini 1966]
- 92000 Da (sedimentation equilibrium); Equus caballus [Cavallini 1970]
- 96000 Da (gel filtration); Equus caballus [Cavallini 1970]

pH optimum:
- 7-7.5; Equus caballus [Cavallini 1971]
- 7.8 (assay at); Sus scrofa [Richerson 1987]

Temperature optimum:
- 37 °C (assay at); Sus scrofa [Richerson 1987]

Stability:
- exhaustive dialysis against water: partial denaturation, dialysis against water brought to pH 7.5 with concentrated ammonia or against 0.01 M potassium phosphate buffer, pH 7.6, has no effect; Equus caballus [Cavallini 1966]

Storage:
- -20°C, up to 3 years; Sus scrofa [Richerson 1987]
- 0°C, 70% saturated ammonium sulfate, stable for months; Equus caballus [Nozaki 1974, Cavallini 1971, Cavallini 1966]
- 0°C, dialyzed and diluted solution, loss of 20% activity per week; Equus caballus [Cavallini 1971]

Crystal structure:
- structure of cysteamine dioxygenase at 1.9 A resolution, an Fe and three-histidine (3-His) active site is situated at the end of a wide substrate access channel. Whole-protein models of ADO in complex with either cysteamine or an N-terminal-Cys peptide suggest occlusion of access to the active site by peptide substrate binding. A small tunnel that leads from the opposite face of the enzyme into the active site provides a path through which co-substrate O2 can access the Fe center. The entrance to the tunnel is guarded by two Cys residues that may form a disulfide bond to regulate O2 delivery; Mus musculus [Fernandez 2021a]

Cloning:
- overexpressed in HepG2/C3A cells; Mus musculus [Dominy 2007]
- relative expression level determination in cells grown in taurin-free or taurine-containing medium, overview; Danio rerio [Liu 2017]

Names used:
- 2-aminoethanethiol dioxygenase; Mus musculus, Homo sapiens, Danio rerio [Stipanuk 2011, Liu 2017, Fernandez 2021a]
- ADO; Mus musculus, Homo sapiens, Danio rerio [Stipanuk 2011, Liu 2017, Wang 2018, Puerta 2019]
- CDO; Mus musculus [Dominy 2007]
- Gm237; Mus musculus [Dominy 2007]

References:
[Nozaki 1974] Nozaki, M. Nonheme iron dioxygenase (1974), Mol. Mech. Oxygen Activ. (Hayaishi, O., ed.) Academic Press, New York, , 135-165.
[Richerson 1987] Richerson, R.B.; Ziegler, D.M. Cysteamine dioxygenase (1987), Methods Enzymol., 143, 410-415.
[Duffel 1987] Duffel, M.W.; Logan, D.J.; Ziegler, D.M. Selenocysteine (1987), Methods Enzymol., 143, 148-155.
[Cavallini 1971] Cavallini, D.; Scandurra, R.; Dupre, S. Cysteamine oxygenase (horse kidney) (1971), Methods Enzymol., 17B, 479-483.
[Cavallini 1975] Cavallini, D.; Federici, G.; Ricci, G.; Dupre, S.; Antonucci, A.; De Marco, C. The specificity of cysteamine oxygenase (1975), FEBS Lett., 56, 348-351.
[Rotilio 1970] Rotilio, G.; Federici, G.; Calabrese, L.; Costa, M.; Cavallini, D. An electron paramagnetic resonance study of the nonheme iron of cysteamine oxygenase (1970), J. Biol. Chem., 245, 6235-6239.
[Cavallini 1970] Cavallini, D.; Canella, C.; Federici, G.; Dupre, S.; Fiori, A.; Del Grosso, E. Molecular weight of native and dissociated cysteamine oxygenase (1970), Eur. J. Biochem., 16, 537-540.
[Cavallini 1969] Cavallini, D.; Canella, C.; Barboni, E.; Fiori, A.; Marcucci, M. Interaction of cysteamine oxygenase with o-phenanthroline (1969), Eur. J. Biochem., 11, 360-363.
[Cavallini 1968] Cavallini, D.; Dupre, S.; Scandurra, R.; Graziani, M.T.; Cotta-Ramusino, F. Metal content of cysteamine oxygenase (1968), Eur. J. Biochem., 4, 209-212.
[Wood 1967] Wood, J.L.; Cavallini, D. Enzymic oxidation of cysteamine to hypotaurine in the absence of a cofactor (1967), Arch. Biochem. Biophys., 119, 368-372.
[Cavallini 1966] Cavallini, D.; De Marco, C.; Scandurra, R.; Dupre, S.; Graziani, M.T. The enzymatic oxidation of cysteamine to hypotaurine. Purification and properties of the enzyme (1966), J. Biol. Chem., 241, 3189-3196.
[Kataoka 1988] Kataoka, H.; Ohishi, K.; Imai, J.; Mukai, M. Distribution of cysteamine oxygenase in animal tissues (1988), Agric. Biol. Chem., 52, 1611-1613.
[Coloso Relicardo  2006] Coloso Relicardo , C.R.; Hirschberger Lawrence , H.L.; Dominy John , D.J.; Lee Jeong-I, L.J.; Stipanuk Martha , S.M. Cysteamine dioxygenase: evidence for the physiological conversion of cysteamine to hypotaurine in rat and mouse tissues (2006), Adv. Exp. Med. Biol., 583, 25-36.
[Dominy 2007] Dominy, J.E.; Simmons, C.R.; Hirschberger, L.L.; Hwang, J.; Coloso, R.M.; Stipanuk, M.H. Discovery and characterization of a second mammalian thiol dioxygenase, cysteamine dioxygenase (2007), J. Biol. Chem., 282, 25189-25198.
[Stipanuk 2011] Stipanuk, M.H.; Simmons, C.R.; Andrew Karplus, P.; Dominy, J.E. Thiol dioxygenases: unique families of cupin proteins (2011), Amino Acids, 41, 91-102.
[Liu 2017] Liu, C.L.; Watson, A.M.; Place, A.R.; Jagus, R. Taurine biosynthesis in a fish liver cell line (ZFL) adapted to a serum-free medium (2017), Mar. Drugs, 15, 147-161 .
[Wang 2018] Wang, Y.; Griffith, W.P.; Li, J.; Koto, T.; Wherritt, D.J.; Fritz, E.; Liu, A. Cofactor biogenesis in cysteamine dioxygenase C-F bond cleavage with genetically incorporated unnatural tyrosine (2018), Angew. Chem. Int. Ed. Engl., 57, 8149-8153 .
[Gonzales-Plasus 2020] Gonzales-Plasus, M.; Kondo, H.; Hirono, I.; Satoh, S.; Haga, Y. Cysteamine dioxygenase as enzymes for taurine synthesis and the negative effect of high dietary cysteamine on growth and body shape of the common carp, Cyprinus carpio (2020), Aquacult. Sci., 67, 95-108 .
[Fernandez 2021a] Fernandez, R.L.; Elmendorf, L.D.; Smith, R.W.; Bingman, C.A.; Fox, B.G.; Brunold, T.C. The crystal structure of cysteamine dioxygenase reveals the origin of the large substrate scope of this vital mammalian enzyme (2021), Biochemistry, 60, 3728-3737 .
[Mueller 2020] Mueller, L.; Hoof, S.; Keck, M.; Herwig, C.; Limberg, C. Enhancing tris(pyrazolyl)borate-based models of cysteine/cysteamine dioxygenases through steric effects increased reactivities, full product characterization and hints to initial superoxide formation (2020), Chemistry, 26, 11851-11861 .
[Wang 2020] Wang, Y.; Davis, I.; Chan, Y.; Naik, S.G.; Griffith, W.P.; Liu, A. Characterization of the nonheme iron center of cysteamine dioxygenase and its interaction with substrates (2020), J. Biol. Chem., 295, 11789-11802 .
[Fernandez 2021b] Fernandez, R.L.; Juntunen, N.D.; Fox, B.G.; Brunold, T.C. Spectroscopic investigation of iron(III) cysteamine dioxygenase in the presence of substrate (analogs) implications for the nature of substrate-bound reaction intermediates (2021), J. Biol. Inorg. Chem., 26, 947-955 .
[Puerta 2019] Puerta, M.; Perata, P.; Hopkinson, R.; Flashman, E.; Licausi, F.; Ratcliffe, P. Conserved N-terminal cysteine dioxygenases transduce responses to hypoxia in animals and plants (2019), Science, 364, 65-69 .